Herrgård2008_MetabolicNetwork_Yeast (BioModels MODEL0072364382): Histidine Metabolism
Organism: Saccharomyces cerevisiae
18 reactions.

1. allantoinase, reaction (195), EC 3.5.2.5
   Allantoin + H2O <=> Allantoate + H+  (cytoplasm)
   Evidence: PMID 4604238

2. Allantoate amidinohydrolase (194), EC 3.5.3.4
   Allantoate + H2O <=> (-)-Ureidoglycolate + Urea  (cytoplasm)
   Evidence: PMID 4604238

3. Ureidoglycolate hydrolase (1280), EC 3.5.3.19
   2 H+ + H2O + (-)-Ureidoglycolate <=> CO2 + Glyoxylate + 2 Ammonium  (cytoplasm)
   Evidence: PMID 1776360

4. phosphoribosylpyrophosphate synthetase (1081), EC 2.7.6.1
   ATP + alpha-D-Ribose 5-phosphate <=> AMP + H+ + 5-Phospho-alpha-D-ribose 1-diphosphate  (cytoplasm)
   Evidence: PMID 9108276

5. ATP phosphoribosyltransferase (260), EC 2.4.2.17
   ATP + 5-Phospho-alpha-D-ribose 1-diphosphate <=> Diphosphate + 1-(5-Phosphoribosyl)-ATP  (cytoplasm)

6. phosphoribosyl-ATP pyrophosphatase (1074), EC 3.5.4.19
   H2O + 1-(5-Phosphoribosyl)-ATP <=> H+ + Diphosphate + 1-(5-Phosphoribosyl)-AMP  (cytoplasm)

7. phosphoribosyl-AMP cyclohydrolase (1072), EC 3.5.4.19
   H2O + 1-(5-Phosphoribosyl)-AMP <=> 1-(5-Phosphoribosyl)-5-[(5-phosphoribosylamino)methylideneamino]imidazole-4-carboxamide  (cytoplasm)
   Evidence: PMID 7049842

8. 1-(5-phosphoribosyl)-5-[(5-phosphoribosylamino)methylideneamino)imidazole-4-carboxamide isomerase (1076), EC 5.3.1.16
   1-(5-Phosphoribosyl)-5-[(5-phosphoribosylamino)methylideneamino]imidazole-4-carboxamide <=> 5-[(5-phospho-1-deoxyribulos-1-ylamino)methylideneamino]-1-(5-phosphoribosyl)imidazole-4-carboxamide  (cytoplasm)

9. Imidazole-glycerol-3-phosphate synthase (782)
   L-Glutamine + 5-[(5-phospho-1-deoxyribulos-1-ylamino)methylideneamino]-1-(5-phosphoribosyl)imidazole-4-carboxamide <=> 5-Amino-1-(5-Phospho-D-ribosyl)imidazole-4-carboxamide + D-erythro-1-(Imidazol-4-yl)glycerol 3-phosphate + L-Glutamate + H+  (cytoplasm)

10. imidazoleglycerol-phosphate dehydratase (783), EC 4.2.1.19
   D-erythro-1-(Imidazol-4-yl)glycerol 3-phosphate <=> H2O + 3-(Imidazol-4-yl)-2-oxopropyl phosphate  (cytoplasm)

11. histidinol-phosphate transaminase (765), EC 2.6.1.9
   L-Glutamate + 3-(Imidazol-4-yl)-2-oxopropyl phosphate <=> 2-Oxoglutarate + L-Histidinol phosphate  (cytoplasm)

12. histidinol-phosphatase (743), EC 3.1.3.15
   H2O + L-Histidinol phosphate <=> L-Histidinol + Phosphate  (cytoplasm)

13. histidinol dehydrogenase (742), EC 3.5.4.19
   H2O + L-Histidinol + 2 NAD+ <=> 3 H+ + L-Histidine + 2 NADH  (cytoplasm)

14. hnRNP arginine N-methyltransferase (227)
   S-Adenosyl-L-methionine + L-Histidine <=> N(pai)-Methyl-L-histidine + S-Adenosyl-L-homocysteine + H+  (cytoplasm)
   Evidence: PMID 8647869

15. phosphoribosylpyrophosphate synthetase (1675), EC 2.7.6.1
   ATP + alpha-D-Ribose 5-phosphate <=> AMP + H+ + 5-Phospho-alpha-D-ribose 1-diphosphate  (cytoplasm)
   Evidence: PMID 9108276

16. phosphoribosylpyrophosphate synthetase (1676), EC 2.7.6.1
   ATP + alpha-D-Ribose 5-phosphate <=> AMP + H+ + 5-Phospho-alpha-D-ribose 1-diphosphate  (cytoplasm)
   Evidence: PMID 9108276

17. phosphoribosylpyrophosphate synthetase (1677), EC 2.7.6.1
   ATP + alpha-D-Ribose 5-phosphate <=> AMP + H+ + 5-Phospho-alpha-D-ribose 1-diphosphate  (cytoplasm)
   Evidence: PMID 9108276

18. phosphoribosylpyrophosphate synthetase (1678), EC 2.7.6.1
   ATP + alpha-D-Ribose 5-phosphate <=> AMP + H+ + 5-Phospho-alpha-D-ribose 1-diphosphate  (cytoplasm)
   Evidence: PMID 9108276